MNXR201885: reaction in the MetaNetX namespace

Reaction: diphosphate + beta-alanyl-tryptamine + H(+) + AMP = beta-alanine + ATP + tryptamine
Mass and charge balanced.

The same reaction in each source database:
- Rhea 73335: tryptamine + beta-alanine + ATP = beta-alanyl-tryptamine + AMP + diphosphate + H(+)
